SynGO synapse annotation of Iqsec2
GO-CAM causal activity model. Organism: Mus musculus.
Rationale: IQ-ArfGEF/BRAG1/IQSEC2 is present in the synaptic PSD fraction (Fig.6E) and interacts with PSD-95 (Fig. 6B, C, F) in in vitro-experiments and in homogenates from adult mouse forebrains. IQSEC2 immunoreactivity co-localizes with the labelling of PSD-95, a component of the postsynaptic density of asymmetric, excitatory synapses, but not with that of GABAARbeta1, indicating a specific localization of IQSEC2 to excitatory synapses (Fig.7, 8). Postembedding-immunogold labelling for electron microscopy confirms the presence of IQSEC2 at postsynaptic densities at asymmetrical synapses (Fig. 9). Rabbit antibodies were generated in this study using GST and MBP fusion proteins of the C-terminal region (116 aas) of IQSEC2. The specificity of the antibody was tested by Western Blot (Fig 6D) and using antibody, pre-absorved with the antigen, for IHC (data not shown).. Experimental description: Under deep anesthesia with diethyl ether, adult C57BL/6 mice were perfused with 50 ml of 4% paraformaldehyde...

Annotated activities:
1. activity of Iqsec2 [cell fractionation, cell-based assay, confocal microscopy, direct assay, electron microscopy, immunodetection assay, qualitative western immunoblotting: PMID 18164504]
   occurs in: postsynaptic density, intracellular component (part of glutamatergic synapse (part of brain)) [PMID 18164504]

2. activity of Iqsec2 [cell fractionation, cell-based assay, confocal microscopy, direct assay, electron microscopy, immunodetection assay, qualitative western immunoblotting: PMID 18164504]
   occurs in: postsynaptic density, intracellular component (part of glutamatergic synapse (part of hippocampal formation)) [PMID 18164504]

3. activity of Iqsec2 [cell fractionation, cell-based assay, confocal microscopy, direct assay, electron microscopy, immunodetection assay, qualitative western immunoblotting: PMID 18164504]
   occurs in: postsynaptic density, intracellular component (part of glutamatergic synapse (part of cerebellum)) [PMID 18164504]

Gene products: Iqsec2